# Diamine oxidase (Amine oxidase, aoc1, UniProt A0A1L8FPY3)

Organism: not recorded
Cofactors: Topaquinone
EC: 1.4.3.-

## Reactions catalysed
Histamine + Oxygen + Water => Imidazole-4-acetaldehyde + Ammonia + Hydrogen peroxide